Organism: Komagataella pastoris (Yeast) (Pichia pastoris)

Sub-pathway: (S)-malate from isocitrate
Step 1 of 2: Isocitrate lyase, gene ICL1, UniProt Q9C124, EC 4.1.3.1, 4.1.3.30
  D-threo-isocitrate = glyoxylate + succinate [RHEA:13245]
  (2S,3R)-3-hydroxybutane-1,2,3-tricarboxylate = pyruvate + succinate [RHEA:16809]
  Cofactors: Mg(2+)
  Location: Glyoxysome
  Function: Catalyzes the formation of succinate and glyoxylate from isocitrate, a key step of the glyoxylate cycle, which operates as an anaplerotic route for replenishing the tricarboxylic acid cycle. Required for growth on ethanol or acetate, but dispensable when fermentable carbon sources are available. Also acts on 2-methylisocitrate.

Pathway: glyoxylate cycle (carbohydrate metabolism) in Komagataella pastoris (Yeast) (Pichia pastoris).
